PJA2 (Homo sapiens): relations recorded in Comparative Toxicogenomics Database
Gene-to-gene relations here were derived automatically, often by joining two papers through a shared chemical. They need not mean that one gene acts on the other.

PJA2 has its state changed by AQP7 [PMID 11972053, 32406909]; AQP9 [PMID 11972053, 19341753, 32406909]; AS3MT [PMID 28537708, 32406909]; CTSL [PMID 23968587, 32406909]; GSTO1 [PMID 16930657, 32406909]; PNP [PMID 12928150, 19248796, 32406909]; SLCO1B1 [PMID 16479312, 32406909].
PJA2 is affected by Aflatoxin B2 alpha [PMID 30157460]; FR900359 [PMID 37730182]; Lactic Acid [PMID 30851411]; Resveratrol [PMID 23557933]; acrolein [PMID 32845096]; aflatoxin B1 [PMID 27153756, 30157460]; aflatoxin M1 [PMID 30928695]; all-trans-retinoic acid [PMID 23724009]; aristolochic acid A [PMID 33212167]; arsenite(3-) [PMID 32406909]; benzo[a]pyrene diol epoxide I [PMID 20018196]; cadmium atom [PMID 35301059]; caffeine [PMID 35688186]; chloropicrin [PMID 26352163]; cyclosporin A [PMID 20106945, 25562108]; dicrotophos [PMID 28302478]; gemcitabine [PMID 17039268]; hydrogen peroxide [PMID 20044591]; indometacin [PMID 16984733]; leflunomide [PMID 28988120]; ozone [PMID 32845096]; sodium arsenite [PMID 28595984, 34032870]; tunicamycin [PMID 22378314, 29453283]; urethane [PMID 28818685]; valproic acid [PMID 23179753].
PJA2 is in a complex with G3BP1.